HSD17B12: innate immunity interactions
Curated in InnateDB. Organism: Homo sapiens.

ADRB2 physically associates with HSD17B12 (physical association). coimmunoprecipitation, epithelial cell, embryonic kidney cell line, PMID 23798571
RNF2 (RING1B) physically associates with HSD17B12 (physical association). anti bait coimmunoprecipitation, epithelial cell, prostate gland, PMID 24457600